jadomycin biosynthetic gene cluster from Streptomyces venezuelae ATCC 10712 (MIBiG BGC0000234)

Organism: Streptomyces venezuelae ATCC 10712 (NCBI taxon 953739)
Biosynthetic class: PKS
Locus: AF126429.1
Annotation: completeness unknown, quality questionable.

Compounds
- jadomycin: C24H21NO6, 419.1369 Da; SMILES [H][C@@]12OC(=O)[C@]([H])(C(C)CC)N1C1=C(C(=O)C3=CC=CC(O)=C3C1=O)C1=C(O)C=C(C)C=C21; bioactivity: antibacterial, cytotoxic; database ids npatlas:NPA018705, pubchem:443806

Genes, in cluster order
- jadJ (AAD37851.1): JadJ. predicted role: biosynthetic, additional; domains ATP-grasp
- jadI (AAD37852.1): jadomycin polyketide synthase cyclase. predicted role: biosynthetic, additional
- jadA (AAB36562.1): jadomycin polyketide ketosynthase. predicted role: biosynthetic; domain order PKS_KS(Iterative-KS)
- AAB36563.1: chain length determinant. predicted role: biosynthetic; domain order PKS_KS(Iterative-KS)
- acp (AAB36564.1): acyl carrier protein. predicted role: biosynthetic, additional; domain order ACP
- AAB36565.1: ketoreductase. predicted role: biosynthetic, additional; domain order PKS_KR
- AAB36566.1: bifunctional cyclase/dehydrase. predicted role: biosynthetic, additional; domain order Polyketide_cyc2 - Polyketide_cyc2

References: PMID 7881555